fgfr1b (ZFIN:ZDB-GENE-060503-14)
GO-CAM causal activity model. Organism: Danio rerio.

Annotated activities:
- fgfr1b acts causally upstream of or within fibroblast growth factor receptor signaling pathway [genetic interaction: PMID 26931467]
- fgfr1b acts causally upstream of or within post-anal tail morphogenesis [genetic interaction: PMID 19733072]
- fgfr1b has protein binding [physical interaction: PMID 18296487]